spermidine biosynthesis III

Organisms with evidence: Lathyrus oleraceus, Pseudomonas aeruginosa, Avena sativa, Brassica juncea, Escherichia coli str. K-12 substr. MG1655, Solanum lycopersicum, Campylobacter jejuni subsp. jejuni 81116, Homo sapiens, Bacillus subtilis, Thermococcus kodakarensis KOD1, Bacillus subtilis subsp. subtilis str. 168, Saccharomyces cerevisiae, Thermus thermophilus HB8
Source: MetaCyc
The source copy stores no step order; order and directions below are inferred from shared metabolites.

Identifier: PWY-6834
Pathway class: Spermidine Biosynthesis
Expected taxonomic range: Bacteria; Archaea
Key reactions: agmatine aminopropyltransferase

Reaction steps:
1. L-arginine + H+ => agmatine + CO2 (EC 4.1.1.19; ARGDECARBOX-RXN)
   enzyme: arginine decarboxylase [Pisum sativum], encoded by ADC (Q43075)
   enzyme: arginine decarboxylase [Pseudomonas aeruginosa], encoded by speA (PA4839)
   enzyme: arginine decarboxylase [Avena sativa], encoded by SPE1 (P22220)
   enzyme: arginine decarboxylase [Brassica juncea], encoded by MADC3 (Q9M617), MADC2 (Q9M618)
   enzyme: arginine decarboxylase, gene not recorded; cofactors: pyridoxal 5'-phosphate
   enzyme: arginine decarboxylase, degradative [Escherichia coli], encoded by adiA (b4117); cofactors: pyridoxal 5'-phosphate; inhibited by spermidine (competitive), a guanido compound (competitive), L-ornithine (competitive), L-lysine (competitive), a ureido compound (competitive); located in cytosol
   enzyme: arginine decarboxylase [Solanum lycopersicum], encoded by ADC (P49726)
   enzyme: pyruvoyl-dependent arginine decarboxylase, gene not recorded (protein arginine decarboxylase proenzyme cleavage product α subunit + arginine decarboxylase proenzyme cleavage product β subunit)
   enzyme: arginine decarboxylase, biosynthetic [Escherichia coli], encoded by speA (b2938); cofactors: pyridoxal 5'-phosphate, Mg2+; inhibited by α-difluoromethylarginine, (E)-α-monofluoromethyldehydroarginine, spermidine, α-monofluoromethylarginine, α-ethynylagmatine, α-monofluoromethylagmatine, α-allenylagmatine, putrescine (competitive); located in periplasm (sensu Gram-negative Bacteria)
   enzyme: arginine decarboxylase [Campylobacter jejuni], encoded by speA (A5KI48); cofactors: pyridoxal 5'-phosphate
   enzyme: arginine decarboxylase [Homo sapiens], encoded by ADC (Q96A70)
   enzyme: arginine decarboxylase [Bacillus subtilis], encoded by speA; located in cytosol
   enzyme: arginine decarboxylase [Thermococcus kodakarensis], encoded by pdaD
2. S-adenosyl-L-methionine + H+ => S-adenosyl 3-(methylsulfanyl)propylamine + CO2 (EC 4.1.1.50; SAMDECARB-RXN)
   enzyme: adenosylmethionine decarboxylase [Bacillus subtilis], encoded by speH (BSU29010)
   enzyme: S-adenosylmethionine decarboxylase, gene not recorded (protein α cleavage product of SpeD + β cleavage product of SpeD); cofactors: pyruvate, Mg2+; activated by Fe3+, Al3+, Li+, Co2+, Fe2+, Ca2+, Mn2+; inhibited by 5'-(dimethylsulfonio)-5'-deoxyadenosine (competitive), Zn2+, 9-[6(RS)-8-diamino-5,6,7,8-tetradeoxy-β-D-ribo-octofuranosyl]-9H-purin-6-amine, cyanoborohydride, methylglyoxalbis(guanylhydrazone) (competitive), 9-[6(RS)-C-carboxamido-5,6,7-trideoxy-β-D-ribo-octofuranosyl]-9H-purin-6-amine, 9-[6(S),9-diamino-5,6,7,8,9-pentadeoxy-β-D-ribo-nonafuranosyl]-9H-purin-6-amine, 5'-[(3-aminopropyl)methylamino]-5'-deoxyadenosine, spermidine, 5'-[(3-aminopropyl)-amino]-5'-deoxyadenosine, borohydride, ethylglyoxalbis(guanylhydrazone) (competitive), 5'-(aminoiminomethyl)amino-5'-deoxyadenosine, S-adenosyl 3-(methylsulfanyl)propylamine (competitive), phenylhydrazine
   enzyme: S-adenosylmethionine decarboxylase, gene not recorded
   enzyme: S-adenosylmethionine decarboxylase, gene not recorded (protein S-adenosylmethionine decarboxylase, β chain + S-adenosylmethionine decarboxylase, α chain); activated by putrescine; inhibited by S-adenosyl 3-(methylsulfanyl)propylamine (competitive), methylglyoxalbis(guanylhydrazone), semicarbazide, brocresine
   enzyme: S-adenosylmethionine decarboxylase [Bacillus subtilis], encoded by speD
   enzyme: S-adenosylmethionine decarboxylase [Homo sapiens], encoded by AMD1
   enzyme: S-adenosylmethionine decarboxylase [Saccharomyces cerevisiae], encoded by SPE2
   enzyme: S-adenosylmethionine decarboxylase [Escherichia coli], encoded by speD
3. agmatine + S-adenosyl 3-(methylsulfanyl)propylamine => N1-(3-aminopropyl)agmatine + S-methyl-5'-thioadenosine + H+ (EC 2.5.1.104; RXN-12514)
   enzyme: agmatine aminopropyltransferase [Thermus thermophilus], encoded by TTHA0824
   enzyme: agmatine aminopropyltransferase [Thermococcus kodakarensis], encoded by TK0147
   follows step 1
4. N1-(3-aminopropyl)agmatine + H2O => spermidine + urea (EC 3.5.3.24; RXN-12515)
   enzyme: N1-aminopropylagmatine ureohydrolase [Thermococcus kodakarensis], encoded by TK0882
   enzyme: N1-aminopropylagmatine ureohydrolase [Thermus thermophilus], encoded by TTHA1129

Genes (15): ADC, speA, SPE1, MADC3, adiA, MADC2, pdaD, speH, speD, AMD1, SPE2, TTHA0824, TK0147, TK0882, TTHA1129
